Dihydro-Lipoyl-Proteins (cpd26965) in ModelSEED biochemistry

formula C14H27N2O2R2S2, charge 1; SMILES *[NH2+][C@@H](CCCCNC(=O)CCCC[C@@H](S)CCS)C(*)=O

Synonyms: (R)-N(6)-dihydrolipoyl-L-lysine residue; a [lipoyl-carrier protein]-N6-[(R)-dihydrolipoyl]-L-lysine; an [enzyme]-N6-(dihydrolipoyl)lysine

MetaCyc Dihydro-Lipoyl-Proteins; ChEBI 83100

Formed in:
- 2 S-Adenosyl-L-methionine + 7 H+ + Octanoylated-domains + 2 Reduced-ferredoxins + Fe4S4-Cluster-Protein <=> 2 L-Methionine + 2 H2S + 2 5'-Deoxyadenosine + 4 Fe+2 + Dihydro-Lipoyl-Proteins + 2 Oxidized-ferredoxins + Iron-Sulfur-Cluster-Scaffold-Proteins (rxn42083)
Consumed in:
- NAD + Dihydro-Lipoyl-Proteins <=> NADH + H+ + Lipoyl-Protein-N6-lipoyllysine (rxn17269, EC 1.8.1.4)
- NAD + Dihydro-Lipoyl-Proteins <=> NADH + H+ + Lipoyl-Protein (rxn37894, EC 1.8.1.4)
- Dihydro-Lipoyl-Proteins + a [2-Cys peroxiredoxin] with a disulfide bond <=> Lipoyl-Protein-N6-lipoyllysine + a [2-Cys peroxiredoxin] with reduced L-cysteine residues (rxn57652)
- Alkyl-Hydro-Peroxides + Dihydro-Lipoyl-Proteins <=> H2O + Alcohols + Lipoyl-Protein-N6-lipoyllysine (rxn58505)